Module: Isoleucine biosynthesis, pyruvate => 2-oxobutanoate
KEGG module M00535
Class: Pathway modules > Amino acid metabolism > Branched-chain amino acid metabolism

## Reaction steps
Step 1: Pyruvate => (R)-2-Methylmalate. Acetyl-CoA + Pyruvate + H2O <=> (R)-2-Methylmalate + CoA (R07399, EC 2.3.3.21); catalysed by (R)-citramalate synthase (cimA, K09011).
Step 2: (R)-2-Methylmalate => 2-Methylmaleate. (R)-2-Methylmalate <=> 2-Methylmaleate + H2O (R03896, EC 4.2.1.35); catalysed by 3-isopropylmalate/(R)-2-methylmalate dehydratase large subunit (leuC, IPMI-L, K01703), 3-isopropylmalate/(R)-2-methylmalate dehydratase small subunit (leuD, IPMI-S, K01704). Genes: Arabidopsis IIL1, AT2G43090; E. coli leuC, leuD.
Step 3: 2-Methylmaleate => D-erythro-3-Methylmalate. 2-Methylmaleate + H2O <=> D-erythro-3-Methylmalate (R03898, EC 4.2.1.35); catalysed by 3-isopropylmalate/(R)-2-methylmalate dehydratase large subunit (leuC, IPMI-L, K01703), 3-isopropylmalate/(R)-2-methylmalate dehydratase small subunit (leuD, IPMI-S, K01704). Genes: Arabidopsis IIL1, AT2G43090; E. coli leuC, leuD.
Step 4: D-erythro-3-Methylmalate => 2-Oxobutanoate. 2-Oxobutanoate + CO2 + NADH + H+ <=> D-erythro-3-Methylmalate + NAD+ (R00994, EC 1.1.1.85); catalysed by 3-isopropylmalate dehydrogenase (leuB, IMDH, K00052). Genes: budding yeast LEU2; Arabidopsis IMD3, IMD2; E. coli leuB.

## Required orthologs, block by block
Step 1: (R)-citramalate synthase (cimA, K09011)
Step 2: complex of 3-isopropylmalate/(R)-2-methylmalate dehydratase large subunit (leuC, IPMI-L, K01703) + 3-isopropylmalate/(R)-2-methylmalate dehydratase small subunit (leuD, IPMI-S, K01704)
Step 3: 3-isopropylmalate dehydrogenase (leuB, IMDH, K00052)

## Logical definition
K09011 K01703+K01704 K00052

## Organisms with the complete set
- 567 genomes: Bacteria 333, Archaea 232, Other 2
- Including Pseudohongiella spirulinae, Agarivorans sediminis, Agarivorans sp. B2Z047, Agarivorans sp. OAG1, Moritella marina, Moritella sp. 36

## Pathways
- Valine, leucine and isoleucine biosynthesis (map00290)
- C5-Branched dibasic acid metabolism (map00660)
- Metabolic pathways (map01100)
- 2-Oxocarboxylic acid metabolism (map01210)
- Biosynthesis of amino acids (map01230)

## Reaction modules
- RM001  2-Oxocarboxylic acid chain extension by tricarboxylic acid pathway
